MNXR134464: 16alpha-Hydroxyandrost-4-ene-3,17-dione delta5-delat4-isomerase

Reaction: H(+) + 16alpha-hydroxyandrost-4-ene-3,17-dione + NADPH = 3beta,16alpha-dihydroxy-androst-5-en-17-one + NADP(+)
Mass and charge balanced.
Compounds:
- H(+) (MNXM1; mnx:PROTON), H, charge 1, SMILES [H+]
- 16alpha-hydroxyandrost-4-ene-3,17-dione (MNXM5426; chebi:27582), C19H26O3, charge 0, SMILES C[C@]12CCC(=O)C=C1CC[C@@H]1[C@@H]2CC[C@]2(C)C(=O)[C@H](O)C[C@@H]12
- NADPH (MNXM738702; chebi:57783), C21H26N7O17P3, charge -4, SMILES NC(=O)C1=CN([C@@H]2O[C@H](COP(=O)([O-])OP(=O)([O-])OC[C@H]3O[C@@H](N4C=NC5=C4N=CN=C5N)[C@H](OP(=O)([O-])[O-])[C@@H]3O)[C@@H](O)[C@H]2O)C=CC1
- 3beta,16alpha-dihydroxy-androst-5-en-17-one (MNXM2595; chebi:27771), C19H28O3, charge 0, SMILES C[C@]12CC[C@H](O)CC1=CC[C@@H]1[C@@H]2CC[C@]2(C)C(=O)[C@H](O)C[C@@H]12
- NADP(+) (MNXM5; chebi:58349), C21H25N7O17P3, charge -3, SMILES NC(=O)C1=CC=C[N+]([C@@H]2O[C@H](COP(=O)([O-])OP(=O)([O-])OC[C@H]3O[C@@H](N4C=NC5=C4N=CN=C5N)[C@H](OP(=O)([O-])[O-])[C@@H]3O)[C@@H](O)[C@H]2O)=C1
EC numbers: 1.1.1.145 (3beta-hydroxy-Delta(5)-steroid dehydrogenase); 5.3.3.1 (steroid Delta-isomerase)

The same reaction in each source database:
- ModelSEED rxn03199 (16alpha-Hydroxyandrost-4-ene-3,17-dione delta5-delat4-isomerase; 16alpha-Hydroxydehydroepiandrosterone:NADP+ 3-oxidoreductase): NADPH + H+ + 4-Androsten-16alpha-ol-3,17-dione = NADP + 16alpha-Hydroxydehydroepiandrosterone
